Relations of Homo sapiens SCIMP in Comparative Toxicogenomics Database, through Pathway Commons
Gene-to-gene relations here were derived automatically, often by joining two papers through a shared chemical. They need not mean that one gene acts on the other.

SCIMP has its expression controlled by IFNA1 [PMID 20370541]; IFNA13 [PMID 20370541].
SCIMP is affected by S-(1,2-dichlorovinyl)-L-cysteine [PMID 35811015]; all-trans-retinoic acid [PMID 33167477]; amiodarone [PMID 19774075]; benzene-1,2,4-triol [PMID 24530881]; bis(2-ethylhexyl) phthalate [PMID 31163220]; lipopolysaccharide [PMID 35811015]; nickel atom [PMID 23195993]; ozone [PMID 35430440]; zidovudine [PMID 20370541].